Ligand: CDK inhibitor 4.35
Type: synthetic organic

Targets:
- casein kinase 1 delta [CSNK1D] (inhibitor, inhibition; pIC50 7.3; human; PMID 30943029)
- checkpoint kinase 2 [CHEK2] (inhibitor, inhibition; pIC50 6.3; human; PMID 30943029)
- cyclin dependent kinase 1 [CDK1] (inhibitor, inhibition; pKi 7.1; human; PMID 30943029)
- cyclin dependent kinase 2 [CDK2] (inhibitor, inhibition; pIC50 8.7; human; PMID 30943029)
- cyclin dependent kinase 2 [CDK2] (inhibitor, inhibition; pIC50 8.2; human; PMID 30943029)
- cyclin dependent kinase 4 [CDK4] (inhibitor, inhibition; pIC50 6.2; human; PMID 30943029)
- cyclin dependent kinase 5 [CDK5] (inhibitor, inhibition; pIC50 7.8; human; PMID 30943029)
- cyclin dependent kinase 9 [CDK9] (inhibitor, inhibition; pIC50 7.6; human; PMID 30943029)